Pathway figure: Oncolytic Vaccinia Virus in Lung Cancer Vaccines
Paper: Oncolytic Vaccinia Virus in Lung Cancer Vaccines. Cao-Sang Truong, et al. Vaccines (Basel). 2022 Feb;10(2):240. PMC8875327, F1
Automatic matches of the figure's words to Mus musculus gene names (unchecked): Mch, Cd4, Apc

Caption: Mechanism of action of therapeutic cancer vaccine. Tumor antigens from vaccines are taken up and processed by antigen-presenting cells (APCs) and presented on MHC class I and MHC class II molecules on the surface of these cells. In the tumor-draining lymph nodes, the interaction of specific T cell receptor (TCR)—the MCH-I complex—lead to the activation of CD8+ T cells and cytotoxic T lymphocytes (CTLs) and subsequently antigen recognition in the tumor cells by CTLs. CTLs then destroy the tumor cells by different processes, such as the secretion of pro-inflammatory mediators (IFNγ, TNFα) or via the perforin/granzyme pathway. The presentation of tumor antigens on MHC-II complex also leads to CD4+ T helper cell activation, which facilitates the activation of several T cell subtypes. The secretion of IL-2, IL-12, and IFN-γ by CD4+ T helper cells promotes the activation of CD8+ T cells into CTLs. In addition, activated CD4+ T helper cells promote tumor clearance by enhancing the generation of antibodies against tumor antigens by B cells, killing the activity of natural killer cells and the phagocytosis of tumor cells by macrophages Abbreviations: MHC—major histocompatibility complex; APC, IL—interleukin; IFN—interferon; NK cell—natural killer cell (re-drawn from the presentation by L. Decoster et al. []).
